Pathway figure: Role of Platelet-Derived Transforming Growth FactorB1 and Reactive Oxygen Species in Radiation-Induced Organ Fibrosis
Paper: Role of Platelet-Derived Transforming Growth Factor-β1 and Reactive Oxygen Species in Radiation-Induced Organ Fibrosis. Jasimuddin Ahamed, et al. Antioxid Redox Signal. 2017 Nov 1;27(13):977-988. PMC5649128, F1
Text mining of the figure suggests these Homo sapiens genes: TRAF6, SMAD2, SMAD3

Caption: TGF-β1 signaling pathways and collagen homeostasis. Collagen synthesis is usually controlled by two distinct TGF-β signaling pathways, Smad and TAK1/MKK3/p38. TRAF6 regulates the canonical Smad pathway via cytokines such as IL-6 and IL-8. In addition, there are Smad-independent pathways involving TAK1/MKK3/p38, the latter including a negative feedback loop involving Beclin-1. Beclin-1 is critical to autophagy-dependent collagen degradation in the heart and kidney in murine models as well as in cardiac myocytes and renal tubular cells examined in vitro. IL, interleukin; TGF-β, transforming growth factor-β; TRAF6, TRAF6 tumor necrosis factor receptor-associated factor-6.
